# tRNA-2-methylthio-N(6)-dimethylallyladenosine synthase (miaB, b0661, UniProt P0AEI1)

Organism: Escherichia coli K-12 MG1655
EC: 2.8.4.3
General function: tRNA methylthiolation
Specific function: Catalyzes the methylthiolation of N6-(dimethylallyl)adenosine (i(6)A), leading to the formation of 2-methylthio-N6-(dimethylallyl)adenosine (ms(2)i(6)A) at position 37 in tRNAs that read codons beginning with uridine.

## Metabolites
5'-Deoxyadenosine; L-Methionine; S-Adenosylhomocysteine; S-Adenosylmethionine

## Gene Ontology
Function: 4 iron, 4 sulfur cluster binding; cytoplasm; iron ion binding; N6-isopentenyladenosine methylthiotransferase activity; tRNA methylation; tRNA methylthiolation